MNXR202711: reaction in the MetaNetX namespace

Reaction: a globoside GalGb4Cer (d18:1(4E)) + H2O = beta-D-Gal-(1->3)-beta-D-GalNAc-(1->3)-alpha-D-Gal-(1->4)-beta-D-Gal-(1->4)-D-Glc + an N-acylsphing-4-enine
Not balanced or not checked.

The same reaction in each source database:
- Rhea 77675: a globoside GalGb4Cer (d18:1(4E)) + H2O = beta-D-Gal-(1->3)-beta-D-GalNAc-(1->3)-alpha-D-Gal-(1->4)-beta-D-Gal-(1->4)-D-Glc + an N-acylsphing-4-enine
